MNXR156972: Exchange of 1-Myristoylglycerophosphocholine

Reaction: 1-tetradecanoyl-sn-glycero-3-phosphocholine (MNXM60741) [side 1] = 1-tetradecanoyl-sn-glycero-3-phosphocholine (MNXM60741) [side 2]
Mass and charge balanced. Transport between compartments.

The same reaction in each source database:
- BiGG EX_pcholmyr_hs_e (Exchange of 1-Myristoylglycerophosphocholine): 1-Myristoylglycerophosphocholine [model boundary] = 1-Myristoylglycerophosphocholine [extracellular]
- BiGG PCHOLMYR_Hst1e (Transport of 1-Myristoylglycerophosphocholine, Vescicular): 1-Myristoylglycerophosphocholine [cytosol] = 1-Myristoylglycerophosphocholine [extracellular]
- VMH PCHOLMYR_Hst1e: 1-Myristoylglycerophosphocholine [extracellular] => 1-Myristoylglycerophosphocholine [cytosol]
